Text mining of the figure suggests these Homo sapiens genes: DECR1, ATP8A2, CYBB, PADI4, ELK3, EPHB1, SLC6A2, H1-0, H1-1, H1-2, H1-3, H1-4, H1-5, H1-6, H1-7, H1-8, H1-10, H2AB1, H2AJ, H2AZ2, H2AX, MACROH2A1, MACROH2A2, H2AZ1, H2AC1, H2AC6, H2AC7, H2AC12, H2AC14, H2AC21, H2AC20, H2AC25, H2BC1, H2BC3, H2BC5, H2BC9, H2BC11, H2BC12, H2BC13, H2BC14, H2BC15, H2BC17, H2BC18, H2BC19P, H2BC20P, H2BC21, H2BC26, H2BC12L, H2BW2, H2BW1, H3-4, H3-5, H4C7

Caption: Glucose metabolism-mediated ROS generation and PAD4 transcriptional upregulation in NETosis. This schematic illustrates three interconnected stages (A-C) depicting the metabolic and redox-regulated mechanisms driving NET formation. (A) Glucose metabolism and NADPH production (1–6): 1. Glucose uptake; glucose is transported into the neutrophil via the GLUT1 transporter, enabling metabolic fuel availability for downstream pathways. 2. Glycolysis; Following cellular uptake, glucose undergoes glycolysis, producing ATP and key metabolic intermediates. the glycolysis-derived ATP fuels cellular activation, cytoskeletal remodeling, and early signaling processes that are essential for initiating NETosis. 3. PPP; A portion of glucose flux is diverted into the PPP, which serves as the principal source of NADPH required for redox balance and ROS generation. 4. NADPH production and ROS generation; NADPH provides reducing equivalents that drive the production of cytosolic ROS, which is essential for classical NETosis. 5. Mitochondrial contributions; Mitochondrial OXPHOS produces ATP and mtROS, supporting NOX2-independent NET formation, particularly under glucose-restricted or inflammatory conditions. 6. Fatty acid β-oxidation; under metabolic stress conditions, β-oxidation of fatty acids generates acetyl-CoA, NADH, and FADH2, which fuel the ETC, leading to increased mtROS production that sustains redox signaling required for NETosis. (B) ROS accumulation and PAD4 expression (7, 8): 7. ROS accumulation; accumulated ROS derived from both NADPH and mitochondria act as upstream signals that activate redox-sensitive transcription factors. 8. PAD4 gene transcription; these transcription factors upregulate PAD4 gene expression, increasing PAD4 protein levels and enzymatic activity within neutrophils. (C) PAD4-mediated chromatin decondensation and NET formation (9, 10): 9. Histone citrullination; PAD4 catalyzes citrullination of histones H3 and H4, reducing electrostatic DNA-histone interactions and loosening chromatin structure. 10. Chromatin decondensation; NE and MPO translocate to the nucleus, further promoting histone degradation and chromatin decondensation. The ruptured nuclear and plasma membranes release decondensed chromatin into the extracellular space as NETs. The arrows in the schematic indicate the sequential flow of metabolic and signaling events culminating in NET formation. ATP, adenosine triphosphate; GLUT1, glucose transporter 1; MPO, myeloperoxidase; mtROS, mitochondrial reactive oxygen species; NE, neutrophil elastase; NOX2, NADPH2 oxidase; OXPHOS, oxidative phosphorylation; PAD4, peptidyl arginine deiminase 4; PPP, pentose phosphate pathway; ROS, reactive oxygen species
Paper: Neutrophil extracellular traps and metabolic reprogramming in renal cell carcinoma: implications for tumor progression and immune-based therapeutics. Asif Shahzad, et al. Cancer Biol Med. 2025 Nov 15;22(11). PMC12624812, F2
Pathway figure: Glucose metabolism-mediated ROS generation and PAD4 transcriptional upregulation in NETosis
